# Prg4
Organism: Mus musculus
Protein name: Proteoglycan 4

Receptors in cell-cell communication lists:
- Cd44 (CD44 antigen): listed by CellTalkDB, ConnectomeDB2025; inferred from the human pair; PMID 28482921, 25708025
- Tlr2 (Toll-like receptor 2): listed by ConnectomeDB2025; inferred from the human pair; PMID 26643105
- Tlr4 (Toll-like receptor 4): listed by ConnectomeDB2025; inferred from the human pair; PMID 26643105